Pathway figure: Control of steroid receptor dynamics and function by genomic actions of the cochaperones p23 and Bag-1L
Paper: Control of steroid receptor dynamics and function by genomic actions of the cochaperones p23 and Bag-1L. Laura Cato, et al. Nucl Recept Signal. 2014;12:e005. PMC4242288, F1

Caption: (A) Binding of the Hsp90, p23 and a preassembled complex of Hop, Hsp70 and Hsp40 assists a mature folding of the steroid receptor (SR). Cytoplasmic Bag-1 isoforms (Bag-1, -1M, -1S) control this process and mediate proteasomal degradation of misfolded SRs. Addition of Hsp90-dimers and p23 complete the assembled complex, termed the “foldosome” (B). Release of Hop, Hsp70 and Hsp40 and addition of any one of the TPR-containing cochaperones, for example FKBP51 (as shown here), further stabilize the SR in a high affinity form (C). After ligand binding FKBP51 is replaced by FKBP52, which mediates translocation to the nucleus via the microtubuli system (via dynein and dynamitin) in a molecular complex termed the “transportosome” (D). Within the nucleus FKBP52 is released and the receptor binds the response elements as an active dimer. Cochaperones, such as p23 and Bag-1L (that has been described to bind to chromatin prior to the nuclear entry of the receptor), enhance the activity of the SR most likely by stabilizing the active state of the receptor. The molecular chaperones Hsp90 and Hsp70 possibly also play a role in this process (E).
